Pathway figure: The VLO in the neural pathways in chronic pain and comorbid depression
Paper: Ventrolateral orbital cortex as a functional hub in chronic pain and comorbid depression. Hai-Yan Sheng, et al. Front Neurosci. 2026 Jan 30;20(NA). PMC12901444, F1

Caption: Schematic illustration of the VLO in the neural pathways in chronic pain and comorbid depression. (A) Activation of the pathway in purple results in an analgesic effect, activation of the pathways in blue leads to alleviation of chronic pain-induced depressive-like behaviors, and activation of the pathway in red results in both analgesic and anti-depressant effects. The dotted line represents the pathway, by which chronic pain leads to a decrease in the activity of 5-HTergic neurons in the DRN. (B) The anti-depression mechanisms mediated by 5-HT1A and 5-HT2A receptors in the VLO and ACC. ACC, anterior cingulate cortex; CeA, central amygdala; DRN, dorsal raphe nucleus; LHb, lateral habenular nucleus; PAG, periaqueductal gray; Sm, nucleus submedius; VLO, ventrolateral orbitofrontal cortex
